Retinol dehydrogenase 13 (gene RDH13, UniProt Q8NBN7, HMDBP03251, locus 19q13.42)

Organism: Homo sapiens
Type: enzyme
EC: 1.1.1.300
General function: Involved in oxidoreductase activity
Specific function: Does not exhibit retinol dehydrogenase (RDH) activity in vitro
Domains: adh_short (PF00106)

Associated metabolites
3a,7a,12a,24-Tetrahydroxy-5b-cholestanoyl-CoA; 3a,7a,12a-Trihydroxy-5b-24-oxocholestanoyl-CoA; 3a,7a,12a-Trihydroxy-5b-cholestanoyl-CoA; 1-Butanol; Butanal; Pyruvaldehyde; Hydroxyacetone; 13-OxoODE

Gene Ontology
Function: oxidoreductase activity; catalytic activity; binding
Process: oxidation reduction; metabolic process

References
PMID 15489334, PMID 12975309, PMID 16303743, PMID 12226107